Reaction: H2O + N-(4-Methoxyphenylazoformyl)-L-phenylalanine <-> L-Phenylalanine + N-4-Methoxyphenylazoformate (SABIO-RK)
MetaNetX Reaction: MNXR130848

Helicoverpa armigera: carboxypeptidase A (EC 3.4.17.1).
  N-(4-Methoxyphenylazoformyl)-L-phenylalanine + H2O => L-Phenylalanine + N-4-Methoxyphenylazoformate; rate law Inhibition; recombinant; pH 8, 25 °C; concentration(unknown compound) 8e-10 M, concentration(N-(4-Methoxyphenylazoformyl)-L-phenylalanine) 0.0001 M, Ki(PCI) 6.5e-11 ± 7.3e-12 M
  N-(4-Methoxyphenylazoformyl)-L-phenylalanine + H2O => L-Phenylalanine + N-4-Methoxyphenylazoformate; rate law Inhibition; recombinant; pH 8, 25 °C; concentration(unknown compound) 8e-10 M, Ki(LCI) 2.6e-10 ± 3.25e-11 M, concentration(N-(4-Methoxyphenylazoformyl)-L-phenylalanine) 0.0001 M
Also curated for: Helicoverpa armigera EC 3.4.17.1 carboxypeptidase A (PMID 12846836).